Text mining of the figure suggests these Drosophila melanogaster genes: Duox, Galphaq, Mekk1, Atf-2

Caption: Production of reactive oxygen species by the Duox pathway. In basal conditions, dietary yeasts or small amount of uracil from commensal bacteria activate the G protein alpha subunit q (Gαq) and phospholipase Cβ (PLCβ), thereby inducing the synthesis of inositol (1,4,5)-triphosphate (IP3), which binds to IP3 receptor in the endoplasmic reticulum (ER). Calcium ions are then released from ER into the cytosol, resulting in the activation of a reactive oxygen species (ROS)-producing enzyme Dual oxidase (Duox). Duox expression is strongly induced by the large amount of uracil produced by pathogenic bacteria. PLCβ mediates this Duox upregulation through triggering the MEKK1/MEK3/p38 MAPK pathway and activating Activating Transcription Factor2 (ATF2).
Paper: Host-microbe interactions in the gut of Drosophila melanogaster. Takayuki Kuraishi, et al. Front Physiol. 2013;4:375. PMC3865371, Figure 2
Pathway figure: Production of reactive oxygen species by the Duox pathway
